Glycolysis in Alnus glutinosa (European alder) (Betula alnus var. glutinosa)

Class: Carbohydrate degradation

Sub-pathway: pyruvate from D-glyceraldehyde 3-phosphate
Step 4 of 5: Enolase, gene PGH1, UniProt Q43321, EC 4.2.1.11
  (2R)-2-phosphoglycerate = phosphoenolpyruvate + H2O [RHEA:10164]
  Cofactors: Mg(2+)
  Location: Cytoplasm
